SynGO synapse annotation of SLITRK5
Organism: Homo sapiens
Type: Gene Ontology causal activity model
Rationale: Figure 2: Overexpression of Slitrk5 promoted excitatory synapse formation. Figure 3: Knockdown of Slitrk5 reduced synapse numbers in cultured hippocampal neurons. Figure 4: SLITRKs interact with PTPRs (Slitrk5 was not tested in the annotated paper due to lack of suitable antibodies, but was tested in PMID:26004511). Authors conclude; "Although the precise mechanism governing synaptic adhesion between Slitrks and LAR-RPTPs remains elusive, the fact that Slitrks and LAR-RPTPs serve double duty as inducers of either excitatory or inhibitory synapses places these protein families at center stage in the control of excitatory-inhibitory balance, which is critical for neuronal function (34).". Experimental description: Methods Artificial synapse-formation assays, cell-adhesion assays, and cell surface labeling assays were performed with HEK293T cells as previously described (22, 30). (ref.) Primary rat hippocampal neurons were cultured from E18 embryos. Overexpressed proteins: - "pCDNA1-Slitrk3 encodes full-length mouse Slitrk3" - "pGW1-Slitrk3 encodes full-length human Slitrk3" - "pCMV5-Slitrk4 encodes full-length human Slitrk4" - "pCMV5-Slitrk5 encodes full-length Slitrk5" (species not mentioned) - "pCMV5-Slitrk1-monomeric Venus (mVenus) encodes full-length human Slitrk1" - "pCMV5-Slitrk2-mVenus encodes full-length human Slitrk2" - human PTP-δ-Ecto (NM_002839, aa 21-1174) (traced back to PMID:20139422) - human PTP-σ-Ecto (NM_130854, aa 30-1167) (traced back to PMID:20139422) - Selected human species based on the overexpressed PTPRS in the cell-aggregation assay.

Annotated activities:
1. activity of SLITRK5 [cell-based assay, confocal microscopy, over expression analysis: PMID 23345436]
   part of: synaptic membrane adhesion (occurs in hippocampal formation) [PMID 23345436]

Gene products: SLITRK5